Reaction: adenosine 3',5'-bisphosphate + an organothiosulfate = 3'-phosphoadenylyl sulfate + a thiol
Not balanced or not checked.
Compounds:
- adenosine 3',5'-bisphosphate (MNXM1103458; chebi:58343), C10H11N5O10P2, charge -4, SMILES NC1=NC=NC2=C1N=CN2[C@@H]1O[C@H](COP(=O)([O-])[O-])[C@@H](OP(=O)([O-])[O-])[C@H]1O
- an organothiosulfate (MNXM1563028; metacycM:Organothiosulfate), H3O3S2*, charge -1, SMILES [H][*]([H])([H])SS(=O)(=O)[O-]
- 3'-phosphoadenylyl sulfate (MNXM1104555; chebi:58339), C10H11N5O13P2S, charge -4, SMILES NC1=NC=NC2=C1N=CN2[C@@H]1O[C@H](COP(=O)([O-])OS(=O)(=O)[O-])[C@@H](OP(=O)([O-])[O-])[C@H]1O
- a thiol (MNXM54; chebi:29256), H4S*, charge 0, SMILES [H]S[*]([H])([H])[H]

The same reaction in each source database:
- MetaCyc: 3'-phosphoadenylyl-sulfate + a thiol => adenosine 3',5'-bisphosphate + an organothiosulfate + H+

Names: thiol sulfotransferase
EC numbers: 2.8.2.16 (thiol sulfotransferase)
Source identifiers: MetaCyc THIOL-SULFOTRANSFERASE-RXN
MetaNetX MNXR195634
